Data on one enzyme class from the literature (BRENDA)
Reaction: fumitremorgin B + 2-oxoglutarate + 2 O2 + reduced acceptor = verruculogen + succinate + CO2 + H2O + acceptor
Natural substrates and products in Aspergillus fumigatus: fumitremorgin B + 2-oxoglutarate + 2 O2 + AH2 -> verruculogen + succinate + CO2 + H2O + A (the enzyme is involved in the biosynthetic pathways of several indole alkaloids such as fumitremorgin A) [Steffan 2009]
Substrates and products in Aspergillus fumigatus: fumitremorgin B + 2-oxoglutarate + 2 O2 + AH2 -> verruculogen + succinate + CO2 + H2O + A [Kato 2011]; fumitremorgin B + 2-oxoglutarate + 2 O2 + AH2 -> verruculogen + succinate + CO2 + H2O + A (fumitremorgin B i.e. (5aR,6S,12S,14aS)-5a,6-dihydroxy-9-methoxy-11-(3-methylbut-2-en-1-yl)-12-(2-methylprop-1-en-1-yl)-1,2,3,5a,6,11,12,14a-octahydro-5H,14H-pyrrolo[1'',2'':4',5']pyrazino[1',2':1,6]pyrido[3,4-b]indole-5,14-dione. Both atoms of a dioxygen molecule are incorporated into verruculogen; product: verruculogen i.e. (5R,10S,10aR,14aS,15bS)-10,10a-dihydroxy-6-methoxy-2,2-dimethyl-5-(2-methylprop-1-en-1-yl)-1,10,10a,14,14a,15b-hexahydro-12H-3,4-dioxa-5a,11a,15a-triazacycloocta[1,2,3-lm]indeno[5,6-b]fluorene-11,15(2H,13H)-dione) [Steffan 2009]
Metals and ions in Aspergillus fumigatus: Fe2+ (required) [Steffan 2009]
Activators (+) in Aspergillus fumigatus: ascorbate (not essential but involved in the FtmF reaction) [Kato 2011]; ascorbate (required) [Steffan 2009]
Inhibitors (-) in Aspergillus fumigatus: EDTA (1 mM) [Steffan 2009]
KM in Aspergillus fumigatus: 0.003 mM for 2-oxoglutarate (pH 6.0, 30°C) [Kato 2011]; 0.021 mM for fumitremorgin B (pH 6.0, 30°C) [Kato 2011]
kcat in Aspergillus fumigatus: 0.19 s-1 for fumitremorgin B (pH 6.0, 30°C) [Kato 2011]
Subunits in Aspergillus fumigatus: homodimer (2 * 38000, SDS-PAGE) [Steffan 2009]; homodimer (2 * 35100, calculated from sequence) [Steffan 2009]
Molecular weight in Aspergillus fumigatus: 77000 Da (gel filtration) [Kato 2011]; 35100 Da (2 * 35100, calculated from sequence) [Steffan 2009]; 38000 Da (2 * 38000, SDS-PAGE) [Steffan 2009]; 81000 Da (gel filtration) [Steffan 2009]
pH optimum in Aspergillus fumigatus: 6 [Kato 2011]
Thermal stability in Aspergillus fumigatus: 37 °C (10 min, 10% loss of activity) [Kato 2011]
Cloning in Aspergillus fumigatus: expressed in Escherichia coli as a His6-tagged fusion protein [Kato 2011]

Enzyme: EC 1.14.11.38: verruculogen synthase.
Class: Oxidoreductases > Acting on paired donors, with incorporation or reduction of molecular oxygen > With 2-oxoglutarate as one donor, and incorporation of one atom of oxygen into each donor
Synonyms: fmtF, FmtOx1, FtmF
BRENDA pathways: fumitremorgin biosynthesis
MetaCyc pathways: fumitremorgin A biosynthesis
Protein in Aspergillus fumigatus: studied in [Kato 2011, Steffan 2009]
Names used in Aspergillus fumigatus: FtmF [Kato 2011]; fmtF [Steffan 2009]; FmtOx1 [Steffan 2009]

References:
[Kato 2011] Kato, N.; Suzuki, H.; Takagi, H.; Uramoto, M.; Takahashi, S.; Osada, H. Gene disruption and biochemical characterization of verruculogen synthase of Aspergillus fumigatus (2011), ChemBioChem, 12, 711-714.
[Steffan 2009] Steffan, N.; Grundmann, A.; Afiyatullov, S.; Ruan, H.; Li, S.M. FtmOx1, a non-heme Fe(II) and alpha-ketoglutarate-dependent dioxygenase, catalyses the endoperoxide formation of verruculogen in Aspergillus fumigatus (2009), Org. Biomol. Chem., 7, 4082-4087.